2-amino-4,5-dihydroxy-6-one-heptanoate 7-phosphate (cpd33103) in ModelSEED biochemistry

formula C7H12NO9P, charge -2, mass 285.147; SMILES [NH3+]C(CC(=O)C(O)C(O)COP(=O)([O-])[O-])C(=O)[O-]; InChIKey NMTPFVCRUPVCIL-UHFFFAOYSA-L

Synonyms: 2-amino-4,5-dihydroxy-6-one-heptanoic acid 7-phosphate; 2-amino-4,5-dihydroxy-6-oxo-7-(phosphonooxy)heptanoate; 2-amino-4,5-dihydroxy-6-oxo-7-(phosphonooxy)heptanoic acid; 2-amino-4,5-dihydroxy-6-oxo-7-(phosphooxy)heptanoate; 2-ammonio-4,5-dihydroxy-6-oxo-7-(phosphonatooxy)heptanoate; 2-azaniumyl-4,5-dihydroxy-6-oxo-7-(phosphonatooxy)heptanoate

MetaCyc CPD-14872; ChEBI 58898

Consumed in:
- 2-amino-4,5-dihydroxy-6-one-heptanoate 7-phosphate <=> Glycerone-phosphate + L-Aspartate4-semialdehyde (rxn47115, EC 4.1.2.56)
- 2-amino-4,5-dihydroxy-6-one-heptanoate 7-phosphate => 2 H2O + Phosphate + H+ + 3,4-AHBA (rxn47821, EC 4.1.99.20)